SynGO synapse annotation of Appl1
Organism: Rattus norvegicus
Type: Gene Ontology causal activity model
Rationale: Fig1A: Immunocytochemistry shows that immunoreaction product of endogenous APPL1 colocalises with presynaptic synaptic vesicle marker SV2 (marked by white arrows). Almost 90% of the SV2 clusters colocalise with APPL1 in excitatory hippocampal neurons. 18/01/2021: The paper does not comment on the specificity of the antibody used.. Experimental description: Low density hippocampal neuronal cultures were prepared and maintained as previously described (Goslin et al., 1998). The information of species was retrieved from Goslin et al., 1998.

Annotated activities:
1. activity of Appl1 [cell-based assay, confocal microscopy, immunodetection assay: PMID 21236345]
   occurs in: presynapse (part of hippocampal formation) [PMID 21236345]

Gene products: Appl1